EC 4.1.1.71, 2-oxoglutarate decarboxylase (SABIO-RK enzyme)
Other names: 2-oxoglutarate carboxy-lyase (succinate-semialdehyde-forming); oxoglutarate decarboxylase; alpha-ketoglutarate decarboxylase; alpha-ketoglutaric decarboxylase; oxoglutarate decarboxylase; pre-2-oxoglutarate decarboxylase; 2-oxoglutarate carboxy-lyase
Class: Lyases > Carbon-carbon lyases > carboxy-lyases

Reactions measured:
- 2-Oxoglutarate <-> CO2 + Succinate semialdehyde
- Thiamine diphosphate + 2-Oxoglutarate <-> CO2 + Succinate semialdehyde-thiamin diphosphate anion
- H2O + 2-Oxoglutarate + Hexacyanoferrate(III) <-> CO2 + Succinate + Hexacyanoferrate(II)